Long-chain alkane
KEGG compound C21763

[Properties]
Formula: C2H5R

[Reactions]
Long-chain fatty acid + hn <=> Long-chain alkane + CO2 (R11915, EC 4.1.1.106)

[Comment]
Generic compound in reaction hierarchy

[Cross-references]
PubChem: 354264355
